PhoH, Decarboxylase (MITE MITE0000163; uniprot UPI0020648AC1, genpept UPG58737.1)

Previously referenced retired MIBiG ID BGC0003093.

Reaction 1: decarboxylation. Decarboxylase responsible for the conversion of atrochrysone carboxylic acid to atrochrysone.
  CC1(O)Cc2cc3cc(O)cc(O)c3c(O)c2C(=O)C1C(=O)[O-] => CC1(O)CC(=O)c2c(cc3cc(O)cc(O)c3c2O)C1 [intermediate]
  reaction SMARTS: [#6:23][C:22]1([#8:1])[#6:21]-[c:20]2[c:19][c:18]3[c:17][c:16](-[#8:2])[c:15][c:14](-[#8:3])[c:13]3[c:12](-[#8:4])[c:11]2-[#6:10](=[O:9])-[#6:8]1-[#6:7](-[#8-:5])=[O:6]>>[#6:23][C:22]1([#8:1])[#6:8]-[#6:10](=[O:9])-[c:11]2[c:12](-[#8:4])[c:13]3[c:14](-[#8:3])[c:15][c:16](-[#8:2])[c:17][c:18]3[c:19][c:20]2-[#6:21]1
  evidence: Heterologous expression; doi:10.1021/acs.orglett.2c01050

References: doi:10.1021/acs.orglett.2c01050